Pathway figure: Targeting the extrinsic apoptotic pathway in cancer: lessons learned and future directions
Paper: Targeting the extrinsic apoptotic pathway in cancer: lessons learned and future directions. Avi Ashkenazi. J Clin Invest. 2015 Feb 2;125(2):487-489. PMC4319431, F1
Text mining of the figure suggests these Homo sapiens genes: CDH1, FADD, TRAF2, CUL3, GALNT3, GALNT14, FUT3, FUT6, BID, BAX, XIAP

Caption: There are several potential strategies to improve the clinical efficacy of these PARAs. One strategy would be to augment potency by increasing the oligomeric state of Apo2L/TRAIL or the affinity of agonistic anti-DR4 or anti-DR5 antibodies for Fcγ receptors (blue asterisks). Another strategy to improve efficacy would be the implementation of predictive and pharmacodynamic diagnostic biomarkers that might help predict or determine whether a patient’s cancer is sensitive (green asterisks) or resistant (red asterisks) to PARA treatment. A third approach would be to improve synthetic lethality against cancer cells by combining PARAs with pharmacological agents that target various other intracellular signaling components or modulators of the apoptotic pathways (black asterisks). BAX/BAK, BCL-2–associated X protein/BCL-2 antagonist killer 1; BCL-2/XL, B cell lymphoma-2/extra long; BID, BH3-interacting domain death agonist; cFLIP, cellular FLICE-inhibitory protein; CUL3, cullin 3; DISC, death-inducing signaling complex; FADD, Fas-associated death domain; FUT3/6, fucosyltransferase 3/6; GALNT14/3, polypeptide N-acetylgalactosaminyltransferase 14/3; SMAC, second mitochondria–derived activator of caspases; TRAF2, TNF receptor–associated factor 2; XIAP, X-linked inhibitor of apoptosis.
